Automatic matches of the figure's words to Homo sapiens gene names (unchecked): CDC42, PAK1, CD44
Automatic matches of the figure's words to Mus musculus gene names (unchecked): ras, Cdc42, Pak1, Cd44

Caption: Configurational changes of Merlin in response to receptor tyrosine kinases (RTKs), integrins, clusters of differentiation 40 (CD40) and cadherins signal stimulation. Activation of RTKs and integrins triggers GTP loading of Ras, which drives three mitogenic downstream pathways: Raf/MEK/ERK, PI3K/Rac/PAK, and PI3K/PIP3/Akt/PKB. p21-activated kinase 1 (PAK1) is an effector of the downstream pathway activated by Ras, which phosphorylates merlin at Ser518 and converts it to an inactive conformation. Conversely, myosin phosphatase targeting subunit 1(MYPT1) dephosphorylates and reactivates merlin. C-kinase potentiated protein phosphatase-1 inhibitor of 17 kDa (CPI-17) acts as a cellular inhibitor of MYPT1, causes loss of function of merlin. CD44 inactivates merlin. Engagement of cadherins inactivates PAK1 and activates MYPT1, inducing merlin’s tumor suppressor function in a two-fold way. Here we adopt the broadly accepted hypothesis that phosphorylated merlin is the inactive form.
Paper: Potential Molecular Biomarkers of Vestibular Schwannoma Growth: Progress and Prospects. Yu Zhang, et al. Front Oncol. 2021;11:731441. PMC8503266, F1
Pathway figure: Molecular Biomarkers of Vestibular Schwannoma Growth: Progress and Prospects
